Pathway figure: Conventional view of the yeast secretory and endocytic pathways
Paper: Rethinking the Yeast Endomembrane System. Benjamin S. Glick, et al. Subcell Biochem. 2026;110(NA). PMC12834225, F3

Caption: Conventional view of the yeast secretory and endocytic pathways. Single-headed arrows indicate pathways mediated by vesicles or other transport carriers, and double-headed arrows indicate pathways that involve transformation of a compartment. The following concepts are depicted. COPII vesicles bud from the endoplasmic reticulum (ER) and deliver biosynthetic cargo proteins to a nascent Golgi cisterna, which progressively matures. During cisternal maturation, COPI recycles certain components to the ER, and COPI also recycles a subset of the resident Golgi transmembrane proteins in a series of retrograde intra-Golgi pathways. At the terminal stage of Golgi maturation, biosynthetic cargo proteins and resident TGN transmembrane proteins are sorted into one of three pathways: transport to prevacuolar endosome (PVE) compartments with the aid of GGAs and Ent3, transport to early endosomes (EE), and transport to the plasma membrane in secretory vesicles. Not shown is AP-3-dependent delivery of proteins from the TGN to the vacuole. Early endosomes are represented as existing compartments that receive traffic from the plasma membrane and TGN, although they could also arise from homotypic fusion of endocytic vesicles or from maturation of the TGN (Pelham, 2002). The postulated traffic pathway from the TGN to early endosomes has not been characterized, but it has been proposed to involve AP-1 (Liu et al., 2008). AP-1 and Ent5 mediate retrograde traffic from early endosomes to the TGN. Early endosomes mature into PVE compartments, which then fuse with the vacuole to deliver their contents, including intraluminal vesicles. Kex2 and Ste13 travel together with Vps10 from the TGN to PVE compartments, and then all three proteins return to the Golgi. Retrieval from PVE compartments involves sorting nexins (Bean et al., 2016; Ma and Burd, 2020)
